One subsystem of Lesiczka2024 - Genome-scale Metabolic Model Midichloria mitochondrii (BioModels MODEL2404170001), a genome-scale metabolic model of Candidatus Midichloria mitochondrii: 10 reactions and 9 genes.
The model assigns no subsystems; reactions are grouped by the KEGG pathway of their KEGG reaction, so a group may be only a fragment of its pathway.

- 2 Acetyl-CoA <-> Acetoacetyl-CoA + CoA in the cytosol. Acetyl-CoA C-acetyltransferase (EC 2.3.1.9), encoded by Ir9_Mm_01352 or Ir9_Mm_01353. Rhea 21036, 21037; KEGG R00238; MetaNetX MNXR95194.
- Dimethylallyl diphosphate + Isopentenyl diphosphate -> Geranyl diphosphate + Diphosphate in the cytosol. Dimethylallyltranstransferase (EC 2.5.1.1), encoded by Ir9_Mm_00013 or Ir9_Mm_00659. Rhea 22408, 22409; KEGG R01658; MetaNetX MNXR97512.
- Geranyl diphosphate + Isopentenyl diphosphate -> Farnesyl diphosphate + Diphosphate in the cytosol. Geranyltranstransferase (EC 2.5.1.10), encoded by Ir9_Mm_00013 or Ir9_Mm_00659. Rhea 19361, 19362; KEGG R02003; MetaNetX MNXR99634.
- Farnesyl diphosphate + Isopentenyl diphosphate -> Geranylgeranyl diphosphate + Diphosphate in the cytosol. Farnesyltranstransferase (EC 2.5.1.29), encoded by Ir9_Mm_00013. Rhea 17653, 17654; KEGG R02061; MetaNetX MNXR99650.
- Farnesyl diphosphate + 5 Isopentenyl diphosphate -> All-trans-Octaprenyl diphosphate + 5 Diphosphate in the cytosol. Octaprenyl pyrophosphate synthase (EC 2.5.1.90), encoded by Ir9_Mm_00659. Rhea 27798, 27799; KEGG R09248; MetaNetX MNXR102153.
- Glyceraldehyde 3-phosphate + H+ + Pyruvate -> CO2 + 1-deoxy-D-xylulose 5-phosphate in the cytosol. 1-deoxy-D-xylulose 5-phosphate synthase (EC 2.2.1.7), encoded by Ir9_Mm_00502. Rhea 12605, 12606; KEGG R05636; MetaNetX MNXR97831.
- 1-deoxy-D-xylulose 5-phosphate + H+ + NADPH -> 2-C-methyl-D-erythritol 4-phosphate + NADP+ in the cytosol. 1-deoxy-D-xylulose reductoisomerase (EC 1.1.1.267), encoded by Ir9_Mm_00466. Rhea 13717, 13718; KEGG R05688; MetaNetX MNXR97830.
- 2-C-methyl-D-erythritol 4-phosphate + CTP + H+ -> 4-(cytidine 5'-diphospho)-2-C-methyl-D-erythritol + Diphosphate in the cytosol. 2-C-methyl-D-erythritol 4-phosphate cytidylyltransferase (EC 2.7.7.60), encoded by Ir9_Mm_00868. Rhea 13429, 13430; KEGG R05633; MetaNetX MNXR96807.
- 4-(cytidine 5'-diphospho)-2-C-methyl-D-erythritol + ATP -> 2-phospho-4-(cytidine 5'-diphospho)-2-C-methyl-D-erythritol + ADP + H+ in the cytosol. 4-(cytidine 5'-diphospho)-2-C-methyl-D-erythritol kinase (EC 2.7.1.148), encoded by Ir9_Mm_01076. Rhea 18437, 18438; KEGG R05634; MetaNetX MNXR96558.
- 2-phospho-4-(cytidine 5'-diphospho)-2-C-methyl-D-erythritol -> 2-C-methyl-D-erythritol 2,4-cyclodiphosphate + CMP in the cytosol. 2-C-methyl-D-erythritol 2,4-cyclodiphosphate synthase (EC 4.6.1.12), encoded by Ir9_Mm_00869. Rhea 23864, 23865; KEGG R05637; MetaNetX MNXR101424.

Genes: Ir9_Mm_01352, Ir9_Mm_01353, Ir9_Mm_01076, Ir9_Mm_00013, Ir9_Mm_00659, Ir9_Mm_00466, Ir9_Mm_00502, Ir9_Mm_00869, Ir9_Mm_00868

Subsystem: Terpenoid backbone biosynthesis